digestive tract development enabled by mrpl4 Drer
GO-CAM causal activity model. Organism: Danio rerio.
Gene products: mrpl4

Activities:
1. activity of mrpl4 [mutant phenotype: PMID 41709118]
   is causally upstream of or within digestive tract development [mutant phenotype: PMID 41709118]